fisher2 (SBML model, repository ICB-DCM/solverstudy)

Organism: Homo sapiens

Compartments: cytosol (size 2.69e-13) GO:0005829; nucleus (size 1.13e-13) GO:0005634

Species
- Active Calcineurin in cytosol: symbol Act_C_Cyt; in cytosol; initial 9.1e-06; UniProt Q99653 CHP1
- Active Calcineurin in Nucleus: symbol Act_C_Nuc; in nucleus; initial 5.05e-05; UniProt Q99653 CHP1
- Calcium in Cytosol: symbol Ca_Cyt; in cytosol; initial 1; fixed; CHEBI:29108; KEGG C00076
- Calcium in Nucleus: symbol Ca_Nuc; in nucleus; initial 1; fixed; CHEBI:29108; KEGG C00076
- Inactive Calcineurin in cytosol: symbol Inact_C_Cyt; in cytosol; initial 0.0097108; UniProt Q99653 CHP1
- Inactive Calcineurin in nucleus: symbol Inact_C_Nuc; in nucleus; initial 0.049198; UniProt Q99653 CHP1
- NFAT Calcineurin complex in cytosol: symbol NFAT_Act_C_Cyt; in cytosol; initial 6.1e-06; UniProt Q99653 CHP1; UniProt O94916 NFAT5
- NFAT Calcineurin complex in nucleus: symbol NFAT_Act_C_Nuc; in nucleus; initial 0.0009477; UniProt Q99653 CHP1; UniProt O94916 NFAT5
- NFAT_Cyt: in cytosol; initial 0.0001101; UniProt O94916 NFAT5
- NFAT_nuc: symbol NFAT_Nuc; in nucleus; initial 0.0005219; UniProt O94916 NFAT5
- Phosphorylated NFAT Calcineurin complex in cytosol: symbol NFAT_Pi_Act_C_Cyt; in cytosol; initial 2.2e-06; UniProt Q99653 CHP1; UniProt O94916 NFAT5
- Phosphorylated NFAT Calcineurin complex in nucleus: symbol NFAT_Pi_Act_C_Nuc; in nucleus; initial 2.5e-06; UniProt Q99653 CHP1; UniProt O94916 NFAT5
- Phosphorylated NFAT in cytosol: symbol NFAT_Pi_Cyt; in cytosol; initial 0.0094397; UniProt O94916 NFAT5
- Phosphorylated NFAT in nucleus: symbol NFAT_Pi_Nuc; in nucleus; initial 0.0002272; UniProt O94916 NFAT5

Reactions
1. Calcineurin dpdnt NFAT dephosphorylation: Phosphorylated NFAT in nucleus + Active Calcineurin in Nucleus <=> Active Calcineurin in Nucleus + NFAT_nuc
   rate = nucleus * (k1 * NFAT_Pi_Nuc - k2 * NFAT_Nuc)
   EC 3.1.3.16, GO:0004722, GO:0004723, KEGG R00164
2. Phosphorylated NFAT transport: Phosphorylated NFAT in cytosol <=> Phosphorylated NFAT in nucleus
   rate = cytosol * k3 * NFAT_Pi_Cyt - nucleus * k4 * NFAT_Pi_Nuc
   GO:0015031
3. NFAT Calcineurin complex disassembly: NFAT Calcineurin complex in cytosol <=> Active Calcineurin in cytosol + NFAT_Cyt
   rate = cytosol * (k15 * NFAT_Act_C_Cyt - k16 * NFAT_Cyt * Act_C_Cyt)
   GO:0043624
4. Calcineurin dpdnt NFAT dephosphorylation: Phosphorylated NFAT in cytosol + Active Calcineurin in cytosol <=> Active Calcineurin in cytosol + NFAT_Cyt
   rate = cytosol * (k1 * NFAT_Pi_Cyt - k2 * NFAT_Cyt)
   EC 3.1.3.16, GO:0004723
5. Calcineurin activation: 3 Calcium in Cytosol + Inactive Calcineurin in cytosol <=> Active Calcineurin in cytosol
   rate = cytosol * (k19 * Inact_C_Cyt * Ca_Cyt^3 - k20 * Act_C_Cyt)
   GO:0032514
6. Calcineurin activation: 3 Calcium in Nucleus + Inactive Calcineurin in nucleus <=> Active Calcineurin in Nucleus
   rate = nucleus * (k19 * Inact_C_Nuc * Ca_Nuc^3 - k20 * Act_C_Nuc)
   GO:0032514
7. Inactive Calcineurin transport: Inactive Calcineurin in cytosol <=> Inactive Calcineurin in nucleus
   rate = cytosol * k5 * Inact_C_Cyt - nucleus * k6 * Inact_C_Nuc
   GO:0015031
8. Calcium transport: Calcium in Cytosol <=> Calcium in Nucleus
   rate = cytosol * k21 * Ca_Cyt - nucleus * k22 * Ca_Nuc
   GO:0006816
9. Phosphorylated NFAT Calcineurin complex transport: Phosphorylated NFAT Calcineurin complex in cytosol <=> Phosphorylated NFAT Calcineurin complex in nucleus
   rate = cytosol * k7 * NFAT_Pi_Act_C_Cyt - nucleus * k8 * NFAT_Pi_Act_C_Nuc
   GO:0015031
10. NFAT Calcineurin complex formation: Active Calcineurin in Nucleus + NFAT_nuc <=> NFAT Calcineurin complex in nucleus
   rate = nucleus * (k16 * NFAT_Nuc * Act_C_Nuc - k15 * NFAT_Act_C_Nuc)
   GO:0051525
11. NFAT transport: NFAT_nuc <=> NFAT_Cyt
   rate = nucleus * k18 * NFAT_Nuc - cytosol * k17 * NFAT_Cyt
   GO:0051531
12. Active Calcineurin transport: Active Calcineurin in Nucleus <=> Active Calcineurin in cytosol
   rate = nucleus * k6 * Act_C_Nuc - cytosol * k5 * Act_C_Cyt
   GO:0015031
13. NFAT Calcineurin complex phosphorylation: NFAT Calcineurin complex in nucleus <=> Phosphorylated NFAT Calcineurin complex in nucleus
   rate = nucleus * (k14 * NFAT_Act_C_Nuc - k13 * NFAT_Pi_Act_C_Nuc)
   GO:0006468
14. Phosphorylated NFAT Calcineurin complex disassembly: Phosphorylated NFAT Calcineurin complex in nucleus <=> Active Calcineurin in Nucleus + Phosphorylated NFAT in nucleus
   rate = nucleus * (k12 * NFAT_Pi_Act_C_Nuc - k11 * NFAT_Pi_Nuc * Act_C_Nuc)
   GO:0043624
15. NFAT Calcineurin complex transport: NFAT Calcineurin complex in nucleus <=> NFAT Calcineurin complex in cytosol
   rate = nucleus * k10 * NFAT_Act_C_Nuc - cytosol * k9 * NFAT_Act_C_Cyt
   GO:0015031
16. NFAT Calcineurin complex phosphorylation: NFAT Calcineurin complex in cytosol <=> Phosphorylated NFAT Calcineurin complex in cytosol
   rate = cytosol * (k14 * NFAT_Act_C_Cyt - k13 * NFAT_Pi_Act_C_Cyt)
   GO:0006468
17. Phosphorylated NFAT Calcineurin complex disassembly: Phosphorylated NFAT Calcineurin complex in cytosol <=> Active Calcineurin in cytosol + Phosphorylated NFAT in cytosol
   rate = cytosol * (k12 * NFAT_Pi_Act_C_Cyt - k11 * NFAT_Pi_Cyt * Act_C_Cyt)
   GO:0043624

Parameters
Time_in_Seconds = 100; k1 = 2.56e-05; k10 = 0.005; k11 = 6.63; k12 = 0.00168; k13 = 0.5; k14 = 0.00256; k15 = 0.00168; k16 = 6.63; k17 = 0.0015; k18 = 0.00096; k19 = 1
k2 = 0.00256; k20 = 1; k21 = 0.21; k22 = 0.5; k3 = 0.005; k4 = 0.5; k5 = 0.0019; k6 = 0.00092; k7 = 0.005; k8 = 0.5; k9 = 0.5

Events
- event_0000003: when time >= 1500, set Ca_Cyt = 0.1, Ca_Nuc = 0.1
- event_0000002: when Time_in_Seconds - time <= 90 and time < 1500, set Ca_Cyt = 0.1, Ca_Nuc = 0.1
- event_0000001: when Time_in_Seconds - time <= 0 and time < 1500, set Ca_Cyt = 1, Ca_Nuc = 1, Time_in_Seconds = Time_in_Seconds + 100